zgc:92744 (ZFIN:ZDB-GENE-040718-312)
GO-CAM causal activity model. Organism: Danio rerio.

Annotated activities:
- zgc:92744 acts causally upstream of or within cellular response to estrogen stimulus [PMID 18618001]
- zgc:92744 has no recorded molecular function [GO_REF:0000015]